CIP2A (KIAA1524)
Signalling relations curated in SPIKE. Organism: Homo sapiens.

Interacts with: MAPK8IP1 [PMID 18286207]; IKBKG [PMID 14743216]; FAM107A (Y2H) [PMID 16169070]; TRAF6 (IP) [PMID 17353931]; TNFRSF1A [PMID 14743216]; NDRG1 (IP) [PMID 17220478]; HLA-B (IP) [PMID 17353931]; IKBKE [PMID 14743216]; TRPV4 [PMID 16293632]